Threonine synthase-like 1 (gene THNSL1, UniProt Q8IYQ7, HMDBP03303, locus 10p12.1); also called TSH1

Organism: Homo sapiens
Type: enzyme
General function: Involved in catalytic activity
Domains: PALP (PF00291), SKI (PF01202)

Associated metabolites:
Pyridoxal 5'-phosphate; L-Threonine (PMID 17139284, 17016423)

Gene Ontology:
Function: catalytic activity; carbon-oxygen lyase activity; carbon-oxygen lyase activity, acting on phosphates; threonine synthase activity; shikimate kinase activity; transferase activity, transferring phosphorus-containing groups; nucleoside binding; purine nucleoside binding; adenyl nucleotide binding; adenyl ribonucleotide binding; atp binding; kinase activity; lyase activity; transferase activity; cofactor binding; pyridoxal phosphate binding; binding
Process: aspartate family amino acid metabolic process; metabolic process; threonine metabolic process; threonine biosynthetic process; cellular metabolic process; cellular amino acid metabolic process; cellular amino acid and derivative metabolic process

References:
PMID 14702039, PMID 15489334, PMID 19608861, PMID 15164054